Organism: Xenopus laevis (African clawed frog)

Sub-pathway: S-adenosylmethioninamine from S-adenosyl-L-methionine
Step 1 of 1: S-adenosylmethionine decarboxylase proenzyme, gene amd1, UniProt P79888, EC 4.1.1.50
  S-adenosyl-L-methionine + H(+) = S-adenosyl 3-(methylsulfanyl)propylamine + CO2 [RHEA:15981]
  Cofactors: pyruvate

Pathway: S-adenosylmethioninamine biosynthesis (amine and polyamine biosynthesis) in Xenopus laevis (African clawed frog).
